MNXR144705: isotetradecanoyl-UDP-glucosyltransferase (diglucosyl)

Reaction: UDP + Diglucosyl-1,2 diisotetradecanoylglycerol = UDP-alpha-D-glucose + Monoglucosyl-1,2 diisotetradecanoylglycerol
Not balanced or not checked.
Compounds:
- UDP (MNXM1102128; chebi:58223), C9H11N2O12P2, charge -3, SMILES O=C1C=CN([C@@H]2O[C@H](COP(=O)([O-])OP(=O)([O-])[O-])[C@@H](O)[C@H]2O)C(=O)N1
- Diglucosyl-1,2 diisotetradecanoylglycerol (MNXM6245; seedM:cpd15733)
- UDP-alpha-D-glucose (MNXM1364019; chebi:58885), C15H22N2O17P2, charge -2, SMILES O=C1C=CN([C@@H]2O[C@H](COP(=O)([O-])OP(=O)([O-])O[C@H]3O[C@H](CO)[C@@H](O)[C@H](O)[C@H]3O)[C@@H](O)[C@H]2O)C(=O)N1
- Monoglucosyl-1,2 diisotetradecanoylglycerol (MNXM7540; seedM:cpd15742)

The same reaction in each source database:
- ModelSEED rxn10276 (isotetradecanoyl-UDP-glucosyltransferase (diglucosyl)): UDP-glucose + Monoglucosyl-1,2 diisotetradecanoylglycerol = UDP + Diglucosyl-1,2 diisotetradecanoylglycerol
